Ebastine H1-Antihistamine Action
Source: PathBank, through Pathway Commons. Organism: Homo sapiens.
The pairs below are inferred automatically from reactions and complexes. Any citations are for those, not for the pair itself.

Network:
histamine affects HRH1 [PMID 2419744, 11238657, 12147327, 16354729, 18360087, 23333628].
1-phosphatidyl-1D-myo-inositol 4,5-bisphosphate is consumed under control of PLCB1 [PMID 11672421, 11752597, 15219998, 15343367, 17376402].
1-phosphatidyl-1D-myo-inositol 4,5-bisphosphate is used to produce 1D-myo-inositol 1,4,5-trisphosphate [PMID 7486687, 10579907, 11399424, 11672421, 11752597, 13678960 and 5 more]; 1,2-diacyl-sn-glycerol.
PLCB1 controls production of 1D-myo-inositol 1,4,5-trisphosphate [PMID 1319997, 1328213, 1708307, 2558572, 3144974, 7683662 and 35 more]; 1,2-diacyl-sn-glycerol [PMID 1333955, 1374290, 1376928, 1599430, 1644792, 1705565 and 20 more].
ITPR1 controls transport of the chemical calcium(2+) [PMID 1693919, 11413485, 12471263, 15545263, 16920709, 17429043 and 5 more].
Found in complexes with one another: GNAQ, GNB1, GNG2, HRH1 [PMID 7972043, 9238069, 10518015, 15004227, 15782186, 16099817 and 3 more].
GNAQ interacts with PLCB1 [PMID 11753430, 12193606, 16754659].
NFKB1 interacts with PRKCB.

Genes (8): GNAQ, GNB1, GNG2, HRH1, ITPR1, NFKB1, PLCB1, PRKCB
Small molecules (5): 1,2-diacyl-sn-glycerol; 1-phosphatidyl-1D-myo-inositol 4,5-bisphosphate; 1D-myo-inositol 1,4,5-trisphosphate; calcium(2+); histamine